Ortholog: 2'-carboxy-2,3-dihydroxybiphenyl 1,2-dioxygenase large subunit
KEGG ortholog K14602
Symbol: flnD1

Reactions catalysed:
  2,3-Dihydroxy-2'-carboxybiphenyl + Oxygen <=> 2-Hydroxy-6-oxo-6-(2-carboxyphenyl)-hexa-2,4-dienoate (R07801)

Pathways:
  Polycyclic aromatic hydrocarbon degradation (map00624)
  Metabolic pathways (map01100)
  Microbial metabolism in diverse environments (map01120)

Cross-references:
  GO: 0034788

References:
  Habe H et al. Characterization of the upper pathway genes for fluorene metabolism in Terrabacter sp. strain DBF63. J Bacteriol 186:5938-44 (2004) PMID:15317800
